Glafenine
Rattus norvegicus, Comparative Toxicogenomics Database, MeSH D005897

Glafenine results in decreased expression of mRNA:
- Aadac, Aamdc, Abat, ABCB1, Abcb11, Abcc2, Abcd3, Abcg5, Abhd1, Abhd14b, Abhd6, Abi1, Abraxas2, Abtb1, Abtb2, Abtb3, Acaa1a, Acad10, Acad11, Acad9, Acadm, Acads, Acbd5, Acot12, Acot2, Acot4, Acox1, Acsl1, Acsm2, Acss2, Adck5, Adh4, Adhfe1, Adipor2, Adk, Adss1, Adss2, Adtrp, Afm, Afmid, Agmat, Agmo, Ahcy, Ak3, Akr1c1, Akr1c12, Akr1c14, Akr1c3l1, Akr1e2, Akr7a2, Akr7a3, Alas1, Aldh1a1, Aldh1l1, Aldh2, Aldh3a2, Aldh4a1, Aldh5a1, Aldh6a1, Aldh9a1, Amacr, Amy1, Ang, Angptl3, Ankrd46, Anks4b, Antxr2, Anxa4, Apmap, Apoa2, Apol7bl1, Apon, Appbp2, Arfgef1, Arhgap18, Arhgap24, Arl6ip1, Asl, Ass1, Atg2b, Atl2, Atosa, Atp11a, Atp11c, Atp1b1, Atrn, Atxn2, B2m, B4gat1, Baat, Bbox1, Bbs2, Bhmt, Bhmt2, Bloc1s5, Blvrb, Bnip3l, Bphl, Brd3, Btbd1, Btbd6, Caprin1, Ca14, Ca3, Ca5a, Cars2, Cat, Crat, Cbr4, Ccdc28a, Ccng2, Ccni, Cd59b, Cdadc1, Cdc5l, Cdh2, Cdip1, Cdkn1b, Cdkn3, Cdo1, Ceacam1, Cept1, Ces1d, Ces1e, Ces1f, Chac2, Chmp4c, Clcn4, Clpx, Cmbl, Cmtr1, Cnppd1, Coasy, Cog4, Copg2, Coq10a, Coq8a, Cox5a, Cpne3, Cpped1, Cps1, Cpt2, Crbn, Creb3l3, Crebzf, Crem, Crls1, Crot, Crybg2, Cryl1, Crym (PMID 24136188)
- Cryz, Ctbs, Cth, Ctnna1, Ctsa, Ctsf, Cxcl12, Cxcl9, Cyb5r3, Cyp17a1, Cyp27a1, Cyp2a1, Cyp2a2, Cyp2b1, Cyp2c11, Cyp2c23, Cyp2d1, Cyp2d2, Cyp2d3, Cyp2d4, Cyp2e1, Cyp2j3, Cyp2j4, Cyp2t1, Cyp39a1, Cyp3a18, Cyp3a2, Cyp3a23-3a1, Cyp4a1, Cyp4f1, Cyp4f4, Dao, Dcaf11, Dcaf6, Dcun1d4, Ddc, Decr2, Dek, Dennd6a, Depdc7, Dera, Dhrs3, Dhtkd1, Dmgdh, Dnaaf9, Dock9, Dpp4, Dpyd, Dpys, Dram2, Dsp, Dynlt3, Dyrk2, Echdc3, Eci2, Eci3, Eepd1, Efr3a, Egf, Egfr, Ehhadh, Ei24, Eif2ak1, Eif2s3, Eif4a2, Eif4b, Enpep, Enpp2, Enpp3, Ephx1, Eps8l2, Etfdh, Ethe1, Faah, Fads1, Fads2, Fahd2a, Fam117b, Mims1, Mims2, Fam241b, Fbxo3, Fbxo7, Fchsd2, Fdx1, Fdxr, Fech, Fermt2, Fitm2, Flcn, Fmo1, Fmo3, Fn3krp, Foxa2, Foxn3, Ftcd, Fuca2, Fxr1, Fyco1, Fzd8, G6pc1, Gab1, Gabarapl1, Gabarapl2, Galk2, Galm, Galnt11, Gbe1, Gcdh, Gckr, Gclm, Gga2, Ghr, Gk, Glb1, Gls2, Glud1, Glyat, Glyatl2, Glyr1, Gmcl1, Gnmt, Gns, Gpat4, Gpbp1l1, Gphn, Gpld1, Gpt, Gpt2, Gpx1, Grsf1, Gsdmd, Gsta3, Gstp3, Gstt2, Gstz1, Gtf2i, Gucd1, Gucy1a1, Gulo, Gusb, Hacl1, Hadh, Hal, Hdac2, Heca, Hectd1, Hells, Hes6, Hexa (PMID 24136188)
- Hexb, Hexim1, Hgd, Hibadh, Hibch, Hint3, Hipk2, Hmgcs2, Hoga1, Hsd17b10, Hsd17b11, Hsd17b2, Hsd17b4, Hsd3b7, Hsdl2, Hsf2, Hykk, Hyls1, Iars2, Id2, Id4, Iftap, Igfals, Igfbp3, Igtp, Impa1, Ing1, Inmt, Insig2, Irf6, Isoc1, Iyd, Jmjd1c, Kank1, Kat2b, Kctd2, Kctd6, Kctd9, Kdm1b, Kdr, Khk, Klc4, Klf3, Klhl25, Klhl7, Kpna2, Kyat3, Kynu, L2hgdh, Lactb2, Larp1b, Ldaf1, Ldhd, Lgals8, Lhpp, Lias, Lipa, Lipc, Lnx2, Lonp2, Lpar6, Lpgat1, Lrat, Lrrc40, Lrrc8d, Ltn1, Lypla1, Lyplal1, Macrod1, Maea, Mafb, Man2b1, Maob, Map2k3, Map4k3, Marchf2, Marchf6, Mbl2, Mbnl2, Mccc2, Mdp1, Me1, Mfn2, MFSD4B1, Mgll, Mgmt, Mgst3, Mia3, Micu2, Mipep, Mkln1, Mmut, Mospd2, Mpdz, Mppe1, Mro, Msantd4, Mt1a, Mtarc1, Mtarc2, Mthfd1, Mthfs, Mtmr10, Mxi1, Mylk, Myo1d, Naa35, Nadk2, Naga, Nbn, Nckap1, Ncor1, Ndfip1, Ndrg2, Nectin2, Nectin3, Nfatc3, Nfe2l1, Nfib, Nfix, Ngef, Ngly1, Nim1k, Nlrx1, Nme3, Nop53, Pnp, Npas2, Nprl2, Nr1h4, Nr1i3, Nr3c1, Nrbf2, Nrep, Nt5e, Nubpl, Nudt12, Nudt14, Nxt2, Oaf, Oas1a, Oat, Oaz2, Oplah, Orc4, Ormdl3, Osbpl11, Osbpl8, Osbpl9, Otc (PMID 24136188)
- P2ry14, Pah, Paics, Palmd, Pals1, Pam, Pank1, Papss2, Pbld1, Pbxip1, Pcca, Pcmtd1, Pcmtd2, Pcnx1, Pdcd6ip, Pde3b, Pde8a, Pdk2, Pdp2, Pdzk1, Pdzrn3, Perp, Pex11a, Pex12, Pex13, Pex19, Pex5, Cpq, Pgrmc1, Pgrmc2, Phtf1, Phyhd1, Pink1, Pip4k2c, Pithd1, Pkn2, Pkp4, Plekha5, Plekhf2, Plin2, Plk2, Plpp3, Pls1, Pls3, Pnkd, Pnpla7, Polg, Pon2, Pon3, Ppfibp2, Ppm1a, Ppm1b, Ppp1r15b, Ppp1r21, Ppp2r5d, Ppp2r5e, Ppp4r2, Ppt1, Pptc7, Prdm15, Prkaa2, Prkci, Prodh1, Pros1, Prss23, Psmc3, Psmc6, Psmd11, Psmd5, Ptger3, Ptgis, Ptgr1, Pxylp1, Pygl, Qng1, Rab30, Rab34, Rab38, Rad21, Rad23a, Ralgps2, Ranbp10, Rassf6, Rassf7, Rb1, Rbfa, Rbl2, Rbpms2, Rcbtb2, Rdh10, Rdh16, Rdh5, Rdx, Reep3, Reep4, Retreg3, Rfc1, RGD1309362, Rin2, Rmdn2, Rmi1, Rmnd1, Rmnd5a, Rnase4, Rnaseh2a, Rnf103, Rnf11l2, Rnf125, Rnf128, Rnf146, Rnf149, Rnf19a, Rorc, Rpa1, Rpap2, RT1-S3, Rxrg, Rxylt1, Sat2, Scpep1, Sdc2, Sds, Sec14l2, Sec22a, Selenbp1, Sema4g, Sepsecs, Serf1, Serpina3c, Serpina6, Serpinf1, Setd3, Sez6, Sft2d2, Sfxn1, Sgpp1, Sh3bp5, Siae, Sigirr, Slc10a1, Slc16a7, Slc17a1, Slc17a2, Slc17a4, Slc22a1, Slc22a5, Slc25a16, Slc25a30, Slc27a5, Slc2a2 (PMID 24136188)
- Slc37a4, Slc39a8, Slc46a3, Slc49a4, Slc66a2, SLCO1A2, Slco1b2, Slco2b1, Smagp, Smarca2, Smc6, Smoc1, Smpdl3a, Sord, Spast, Spg21, Sqor, Srr, Ssx2ip, Stac3, Stag2, Stmn1, Stradb, Stx7, Stxbp3, Sult1b1, Sult1c2a, Sult1e1, Sun2, Suox, Syne2, Synj2bp, Tafazzin, Tbc1d23, Tbc1d8, Tbl1xr1, Tcea3, Tcp11l2, Tec, Terf2ip, Tex2, Tex264, Tgfbr1, Thap11, Thnsl2, Tlcd4, Tmbim6, Tmem106b, Tmem140, Tmem141, Tmem19, Tmem218, Tmem42, Tmem64, Tmpo, Tmt1a, Tob1, Top1mt, Top2b, Tp53i3, Tpst2, Trap1, Trappc12, Trim14, Trim2, Trim26, Trim5, Trim6, Tshz1, Tspan6, Ttc23, Ttc39c, Ttpa, Tut4, Tut7, Twnk, Twsg1, Txndc15, Tysnd1, Ube2b, Ubqln1, Ubqln2, Ubr2, Ubr3, Ubr5, Ugp2, UGT1A6, UGT2B17, Ugt2b35, Usf1, Usp25, Vipr1, Vnn1, Vps41, Vps50, Vwa8, Washc2c, Washc4, Wdr6, Wwp1, Xpc, Xpnpep2, Xylb, Xylt2, Yipf4, Ypel5, Zbtb20, Zbtb43, Zc3h14, Zfp277, Zfp467, Zfyve26 (PMID 24136188)

Glafenine results in increased expression of mRNA:
- A2m, Abca1, Abhd2, Acaca, Acer2, Ackr3, Actg1, Aimp2, Akr1a1, Aldoa, Alg12, Alg2, Alg3, Amigo3, Ankrd24, Apeg3, Apex1, Aprt, Arf4, Arfgap3, Arfip2, Arhgap1, Arl6ip4, Armc9, Armcx3, Arpc1b, Arpc5l, Atf4, Atg13, Atg16l2, Atp2a2, Atp5mc1, Aurkaip1, B4galt1, Babam1, Basp1, Bbln, Bcl3, Bet1l, Bhlhe40, Bnip1, Bola2-ps4, Bola3, Bop1, Borcs7, Brix1, Btg2, Btg3, Bysl, C10h17orf58, C15h14orf119, C18h18orf32, C1qbp, C4bpb, C5, C5h1orf122, C9, Cad, Calm1, Calr, Calu, Ca8, Cars1, Cav2, Ccdc125, Ccdc134, Ccdc167, Ccdc86, Ccl9, Cd2bp2, Cd48, Cdc42se1, Cdk2ap1, Cdk2ap2, Cdk4, Cdkn1a, Cebpd, Cemip2, Chchd6, Chid1, Chpf2, Cic, Cinp, Cisd2, Cks1b, Clic1, Cnn2, Cnpy2, Cnpy3, Cog3, Col18a1, Col4a1, Copa, Cope, Copg1, Copz1, Copz2, Coq10b, Cotl1, Cox5b, Cp, Cpne8, Creld2, Csf1, Ctps1, Cxcl1, Dad1, Dap, Dda1, Ddost, Ddx39a, Ddx39b, Ddx49, Derl1, Desi2, Dhcr24, Dhodh, Dhrs7b, Dmbt1, Dnajb11, Dnajb9, Dnajc15, Dnajc3, Dnlz, Dpagt1, Dph1, Dph3, Dph5, Dpm3, Drap1, Dsc2, Dusp11, Dynll1, Dynlt1, Ebna1bp2, Edem1, Edem2, Eef1b2, Eef1g, Egfl7, Eif1ad, Eif2s1, Eif3b, Eif3i, Eif4a1, Eif4g1, Eif5a, Eif6, Eipr1, Ell3 (PMID 24136188)
- Elob, Elof1, Elovl6, Emc6, Emilin1, Enc1, Eng, Eola1, Eprs1, Erg28, Erh, Erp29, Erp44, Esam, Fabp4, Fabp5, Fam114a1, Fam167b, Fam3c, Farsb, Fasn, Fastk, Fbl, Fcgr2b, Fdps, Fga, Fgl1, Fis1, Fkbp11, Fkbp5, Flad1, Flna, Fn1, Fndc3b, Foxa3, Fpgs, Ftsj3, Fundc2, Fus, Fut8, G6pd, Gale, Gapdh, Gar1, Gas5, Gas6, Gck, Gcnt2, Gda, Get4, Ggct, Ggcx, Gja1, Glt8d1, Gmfg, Gmppa, Gmppb, Gnai2, Gnat1, Gosr2, Gpkow, Gpr108, Gpr146, Gsap, Gss, Gtf2f1, Hdhd2, Hdlbp, Higd1a, Hint2, RT1-DMb, Hm13, Hmgcr, Hmgn3, Hnrnpa1, Hnrnpa2b1, Hras, Hsd17b7, Hsp90b1, Hspa13, Hspa5, Hyal2, Hyou1, Hypk, Icam1, Ier3, Ier5, Ifitm1, Ifitm2, Ifitm3, Ifnar2, Ift20, Il1rn, Imp3, Ipo4, Irak1, Irak3, Isyna1, Itgb1bp1, Itpa, Jam2, Jmjd6, Josd2, Jpt2, Junb, Kcnj8, Kdelr2, Kng1, Krt18, Krtcap2, Kyat1, Lage3, Lamtor3, Lbp, Lcn2, Lenep, Lgals3, Lin7a, Lman1, Lrg1, Lrrc59, Lsm4, Lsm8, Ltb, Lurap1l, Lysmd2, Lyz2, Magoh, Man1b1, Manf, Map1lc3b, Mapk8ip3, Mapkapk5, Mapre1, Mbd3, Mcts2, Med15, Med29, Midn, Miox, Mlec, Morf4l2, Mospd3, Mphosph6, Mrpl12, Mrpl17, Mrpl41, Mrpl54, Mrpl55, Mrps16 (PMID 24136188)
- Mrps18b, Mrps18c, Mrps2, Mrps21, Mrps27, Mrps34, Mrps7, Mrto4, Msn, Mt2, Mtx1, Mvk, Myadm, Mybbp1a, Mydgf, Myh9, Myl6, Myo18a, Myo1g, Naa10, Naa38, Nans, Nat9, Nek6, Nfkb1, Nfkbia, Nfkbib, Nfkbiz, Nherf1, Nhp2, Ninj1, Nip7, Nme1, Nme2, Nol12, Nop58, Nol9, Nomo1, Nop16, Nop2, Nop56, Nos1ap, Nostrin, Npdc1, Npm1, Nqo1, Nucb2, Nus1, Odc1, Ola1, Orc2, Orm1, Osgep, Ost4, Ostc, P3h1, P4hb, Pa2g4, Pabpn1, Pak1ip1, Paox, Papss1, Pbdc1, Pcdh18, Pck2, Pcolce, Pcsk9, Pdcd11, Pdia4, Pdia6, Pdzd11, Pfn1, Pgs1, Phgdh, Phpt1, Pkp2, Pla1a, Plac8, Plpp5, Plxna2, Plxnb1, Pmm2, Poglut2, Polr2c, Polr2h-ps1, Polr2i, Polr2l, Polr3d, Polr3h, Pop7, Ppan, Ppib, Ppil3, Ppp1r14a, Ppp1r14b, Preb, Prkcsh, Prmt1, Prrc1, Prss54, Prxl2b, Psmd14, Psph, Ptma, Ptpn2, Ptpn3, Ptrh2, Pum3, Pycr1, Qpctl, Rabac1, Rack1, Ralb, Ramp2, Ran, Rangap1, Rangrf, Rbm3, Rbp1, Rcl1, Recql, Reep5, Retreg1, Rexo2, Rgs2, Rgs5, Rint1, Rnd2, Rnf126, Rnf181, Rnf25, Rnf7, Rnpepl1, Rpa3, Rpf2, Rpl10a, Rpl11, Rpl12, Rpl13, Rpl14, Rpl18a, Rpl22l1, Rpl23, Rpl23a, Rpl28, Rpl29, Rpl3, Rpl34, Rpl36a, Rpl38-ps3 (PMID 24136188)
- Rpl41, Rpl8, Rplp0, Rplp1, Rplp2, Rpn1, Rpn2, Rps10, Rps11, Rps12, Rps13, Rps16, Rps19, Rps20, Rps24, Rps25, Rps26, Rps27a, Rps3, Rps5, Rps7, Rps9, Rpsa, Rras, Rrbp1, Rrp15, Rusf1, Rwdd4, S100a11, S100a8, S100a9, Sap18, Sar1a, Saraf, Scamp4, Scarb1, Sdc4, Sdf2l1, Sec11a, Sec11c, Sec13, Sec16a, Sec22b, Sec23b, Sec23ip, Sec61a1, Sec61b, Sec61g, Selenof, Selenoh, Selenok, Selenos, Sema4a, Septin11, Serp1, Serpina10, Serpina11, Serpina3n, Serpinb9, Serpinf2, Sf3b5, Shc1, Sirpa, Slc11a2, Slc13a3, Slc13a5, Slc16a1, Slc30a5, Slc30a7, Slc35b1, Slc35b4, Slc35e1, Slc38a10, Slc38a3, Slc39a14, Slc39a7, Slc41a2, Slc43a1, Slc44a1, Slc7a7, Smarcb1, Smim11, Smim7, Smn1, Smoc2, Snd1, Snrnp70, Snrpb, Snrpd2, Snrpf, Snu13, Sod2, Sorbs1, Spcs1, Spcs2, Spcs3, Spink1, Spsb4, Sqle, Srebf2, Sri, Srm, Srp19, Srp68, Srp72, Srp9, Srpra, Srprb, Srrt, Srsf2, Ss18l2, Ssr1, Ssr2, Ssr3, Ssr4, Ssu72, St3gal4, Stab2, Stap2, Stat3, Steap4, Stimate, Stra6l, Stt3a, Stub1, Swsap1, Sys1, Syvn1, Taf10, Taf1d, Taf9, Tagln2, Tardbp, Tars1, Tbcb, Tceal8, Tceal9, Tcf25, Tex261, Tf, Tfr2, Tfrc, Tgm1, Thg1l, Timm10b, Timm17a, Timm8a1, Timm8b, Timp1, Timp3 (PMID 24136188)
- Tma7, Tmed10, Tmed3, Tmed9, Tmem176a, Tmem208, Tmem214, Tmem222, Tmem248, Tmem258, Cdc50b, Tmem39a, Tmem97, Tmem9b, Tmsb10, Tnfaip2, Tnfrsf12a, Tnfrsf1a, Tnfrsf9, Tomm40, Tomm6, Tomm7, Tp53, Tpm4, Tra2a, Trabd, Trappc1, Trim27, Trir, Trmt2a, Trmt61a, Tsfm, Tspan14, Tspan4, Tspo, Tssc4, Ttll12, Tuba1c, Tuba4a, Tubb6, Twf1, U2af1, Uap1, Uba1, Uba5, Ube2f, Ube2g2, Ube2j1, Ube2n, Ubfd1, Ubl5, Ufc1, Ufm1, Ufsp2, Umps, Uqcc5, Uso1, Vcam1, Vkorc1l1, Wars1, Wdr18, Wdr36, Wdr83os, Wfdc21, Yars1, Yif1a, Ykt6, Ywhab, Zc3h15, Zcchc17, Zfp46, Zfpl1, Znrd2, Zswim8, Zyx (PMID 24136188)

Glafenine results in increased expression of:
- Il1b, Il6, Tnf (PMID 24136188)

Glafenine results in decreased activity of protein:
- Sod1 (PMID 24136188)
